A KEGG ortholog group

Pathways
Hippo signaling pathway - fly (map04391)

Name of this ortholog: four-jointed box protein 1
KEGG ortholog K16674
Symbol: FJX1

Genes in model organisms
Homo sapiens (human): FJX1
Mus musculus (house mouse): Fjx1
Drosophila melanogaster (fruit fly): fj
Rattus norvegicus (rat): Fjx1
Danio rerio (zebrafish): fjx1

References
Villano JL and Katz FN. four-jointed is required for intermediate growth in the proximal-distal axis in Drosophila. Development 121:2767-77 (1995) PMID:7555705
Simon MA et al. Modulation of fat:dachsous binding by the cadherin domain kinase four-jointed. Curr Biol 20:811-7 (2010) doi:10.1016/j.cub.2010.04.016
